Candidate Homo sapiens genes, from OCR of the figure and alias matching: FGF23, PTH, FGFR4

Caption: Investigated strategies targeting the FGF23-αKlotho-axis to ameliorate uremic cardiomyopathy. Dietary phosphate restriction causes a reduction in circulating levels of fibroblast growth factor (FGF) 23, while the use of phosphate binders or nicotinamide do not. Patients with chronic kidney disease (CKD) receiving calcimimetics show lower circulating FGF23 levels associated with reduced cardiovascular death and heart failure. Calcitriol therapy in 5/6 nephrectomized rats causes less activation of the FGF23/FGF receptor (FGFR) 4/calcineurin/nuclear factor of activated T-cells (NFAT) signaling pathway and improved left ventricular hypertrophy (LVH). However, treatment with active vitamin D shows no improvement of cardiac phenotype. The use of FGF23 neutralizing antibodies in uremic rats leads to decreased parathyroid hormone (PTH) levels and increased vitamin D, but causes aortic calcification and enhanced mortality. In contrast, targeting FGFR4 using anti-FGFR4 neutralizing antibodies attenuated LVH in vivo and inhibits FGF23-induced cardiac myocyte hypertrophy in vitro. Treatment with recombinant αKlotho reduces uremic cardiac remodeling without affecting high FGF23 levels (This figure is created with BioRender.com).
Paper: Fibroblast Growth Factor 23 and Left Ventricular Hypertrophy in Chronic Kidney Disease—A Pediatric Perspective. Andrea Grund, et al. Front Pediatr. 2021;9:702719. PMC8372151, F3
Pathway figure: Fibroblast Growth Factor 23 and Left Ventricular Hypertrophy in Chronic Kidney Disease—A Pediatric Perspective
